ASB14 (Homo sapiens): relations recorded in Comparative Toxicogenomics Database
This database curates links between chemicals and genes. Its gene-to-gene pairs are inferred by rule, often only because both genes are linked to the same chemical, so the cited papers may not show a direct effect.

ASB14 is affected by CGP 52608 [PMID 28238834]; aflatoxin B1 [PMID 27153756]; benzo[a]pyrene [PMID 22316170, 27901495]; bisphenol A [PMID 31601247]; cadmium dichloride [PMID 26472689]; doxorubicin [PMID 29803840]; perfluorohexanesulfonic acid [PMID 25812627]; perfluorononanoic acid [PMID 25812627]; perfluorooctanoic acid [PMID 25812627]; sodium arsenite [PMID 34032870].
ASB14 is in a complex with RORA.